Next-Generation Anti-Angiogenic Therapies as a Future Prospect for Glioma Immunotherapy; From Bench to Bedside
Next-Generation Anti-Angiogenic Therapies as a Future Prospect for Glioma Immunotherapy; From Bench to Bedside. Parisa Shamshiripour, et al. Front Immunol. 2022;13:859633. PMC9231436, F2

Molecular mechanisms contributing to tumor angiogenesis and resistance to anti-angiogenic therapy in a GBM cell. The major molecular pathways responsible for GBM angiogenesis comprise: (1) TKR-mediated angiogenesis via activation of downstream signaling pathways (PI3K-Akt signaling pathway, and MAPK signaling pathway) (2) cytokine-mediated angiogenesis via activation of downstream signaling pathways (JAK-STAT signaling pathway) (3) SDF1, ANG2 as compensatory mechanisms (4) Hypoxia-mediated angiogenesis via activation of HIF1α signaling pathway (5) COX2-mediated angiogenesis via activation of G-protein- coupled receptors mediating activation of protein-kinase C (PKC) and also its interactions with EGFR signaling (6) Notch-mediated angiogenesis. Some of the vectors used to design this figure were downloaded from Vecteezy under a free license.

Text mining of the figure suggests these Homo sapiens genes: CTNNB1, LRP5, LRP6, F2, EGFR, EGF, KITLG, FLT3, FLT3LG, HGF, PIN1, RHO, GSK3B, APC, MDM2, CASP9, BAD, GAL, CCND1, PIM1, MT-CO2, CDK4, HIF1A, HEY, TGFA
